Decrease of neuronal network function leads to Memory Loss
Key event relationship 2501, AOP-Wiki
Upstream event: Decrease of neuronal network function
Downstream event: Memory Loss

Part of:
- A cholesterol/glucose dysmetabolism initiated Tau-driven AOP toward memory loss (AO) in sporadic Alzheimer's Disease with plausible MIE's plug-ins for environmental neurotoxicants (AOP 429)